MNXR203817: reaction in the MetaNetX namespace

Reaction: D-5-[2-(methylsulfanyl)ethyl]hydantoin = L-5-[2-(methysulfanyl)ethyl]hydantoin
Mass and charge balanced.

The same reaction in each source database:
- Rhea 83951: D-5-[2-(methylsulfanyl)ethyl]hydantoin = L-5-[2-(methysulfanyl)ethyl]hydantoin
